RPL30: innate immunity interactions
Curated in InnateDB. Organism: Homo sapiens.

- APP physically associates with RPL30 (physical association). protein array, PMID 21832049
- EED physically associates with RPL30 (physical association). anti bait coimmunoprecipitation, epithelial cell, prostate gland, PMID 24457600